Reaction: H+ + NADPH + Pregnenolone <-> NADP+ + 3beta-Hydroxypregn-5-en-20-ol (SABIO-RK)

Tetrahymena pyriformis: 20alpha-hydroxysteroid dehydrogenase (EC 1.1.1.149), P35430. Source: Purification and characterization of a novel dimeric 20 alpha-hydroxysteroid dehydrogenase from Tetrahymena pyriformis (PMID 8280099).
  - H+ + Pregnenolone + NADPH => NADP+ + 3beta-Hydroxypregn-5-en-20-ol